Pathway figure: Active site-directed proteomic probes for adenylation domains in nonribosomal peptide synthetases
Paper: Active site-directed proteomic probes for adenylation domains in nonribosomal peptide synthetases. Sho Konno, et al. Chem Commun (Camb). ;51(12):2262-2265. PMC4795001, F2a
Automatic matches of the figure's words to Homo sapiens gene names (unchecked): MUC7, MCOLN1, ATP8A2, APRT, MFAP1

Caption: (a) Biosynthetic pathway of the gramicidine S. GrsA is composed of A1 (l-Phe), T, and E domains. In contrast, GrsB consists of four NRPS modules, C-A2 (l-Pro)-T-C-A3 (l-Val)-T-C-A4 (l-Orn)-T-C-A5 (l-Leu)-T-TE. (b) The adenylation reaction in NRPS. (c) Structures of active site-directed proteomic probes and inhibitors for A domains described in this study.
